sunitinib-resistant FLT3 mutants

Organism: Homo sapiens
Source: Reactome R-HSA-9702632

Sunitinib is a first generation type II tyrosine kinase inhibitor with broad specifity for receptor tyrosine kinases, including FLT3. This pathway describes FLT3 mutants that show resistance to sunitinib-mediated inhibition (reviewed in Kazi and Roonstrand, 2019).
Evidence (PubMed): 31066629

Parent pathway: Drug resistance of FLT3 mutants

Steps:

Step 1: sunitinib-resistant FLT3 mutants don't bind sunitinib
Failed reaction: it does not take place, and no products form. Normal inputs: sunitinib-resistant FLT3 mutants [plasma membrane] + Sutent [cytosol]
The following FLT3 mutants are resistant to inhibition by sunitinib:
FLT3 A848P (Albers et al, 2013)
FLT3 D835A (Nguyen et al, 2017)
FLT3 D835G (Nguyen et al, 2017)
FLT3 D835N (Nguyen et al, 2017)
FLT3 D835H (partial: Baker et al, 2013)
FLT3 D835Y (partial: Baker et al, 2013; Nguyen et al, 2017)
FLT3 D835A (Nguyen et al, 2017)
Where:
  sunitinib-resistant FLT3 mutants = any of FLT3 A627P, FLT3 F691L, FLT3 D835A, FLT3 D835G, FLT3 D835H, FLT3 D835N, FLT3 D835Y, FLT3 Y842C, FLT3 A848P
  Sutent = sunitinib [Guide to Pharmacology:5713]
Evidence (PubMed): 23392356

Genes (1): FLT3